Reaction: ATP + Hsp104 <-> ATP-Hsp104 (SABIO-RK)

Saccharomyces cerevisiae: enzyme, HSP104 (P31539). Source: Analysis of the AAA sensor-2 motif in the C-terminal ATPase domain of Hsp104 with a site-specific fluorescent probe of nucleotide binding (PMID 11867765).
  - Hsp104 + ATP => ATP-Hsp104